UMP biosynthesis via de novo pathway in Bradyrhizobium sp. (strain ORS 278)

Class: Pyrimidine metabolism

Sub-pathway: (S)-dihydroorotate from bicarbonate
Step 2 of 3: Aspartate carbamoyltransferase catalytic subunit, gene pyrB (BRADO4502), UniProt A4YWG4, EC 2.1.3.2
  carbamoyl phosphate + L-aspartate = N-carbamoyl-L-aspartate + phosphate + H(+) [RHEA:20013]
  Function: Catalyzes the condensation of carbamoyl phosphate and aspartate to form carbamoyl aspartate and inorganic phosphate, the committed step in the de novo pyrimidine nucleotide biosynthesis pathway.
  Evidence for the pathway: by sequence model

Sub-pathway: orotate from (S)-dihydroorotate (quinone route)
Step 1 of 1: Dihydroorotate dehydrogenase (quinone), gene pyrD (BRADO6742), UniProt A4Z2G7, EC 1.3.5.2
  (S)-dihydroorotate + a quinone = orotate + a quinol [RHEA:30187]
  Cofactors: FMN
  Location: Cell membrane; Peripheral membrane protein
  Function: Catalyzes the conversion of dihydroorotate to orotate with quinone as electron acceptor.
  Evidence for the pathway: by sequence model

Sub-pathway: UMP from orotate
Step 1 of 2: Orotate phosphoribosyltransferase, gene pyrE (BRADO0748), UniProt A4YL97, EC 2.4.2.10
  orotidine 5'-phosphate + diphosphate = orotate + 5-phospho-alpha-D-ribose 1-diphosphate [RHEA:10380]
  Cofactors: Mg(2+)
  Evidence for the pathway: by sequence model
Step 2 of 2: Orotidine 5'-phosphate decarboxylase, gene pyrF (BRADO0160), UniProt A4YJQ1, EC 4.1.1.23
  orotidine 5'-phosphate + H(+) = UMP + CO2 [RHEA:11596]
  Evidence for the pathway: by sequence model
